TAF6: pathway-derived functional interactions
Reactome functional interaction network. Organism: Homo sapiens.

TAF6 acts on [catalysis, same complex, shared input] ELL, ELL2, ELL3, ICE1, ICE2, INTS1, INTS10, INTS11, INTS12, INTS13, INTS14, INTS2, INTS3, INTS4, INTS5, INTS6, INTS7, INTS8, INTS9, NABP1, NABP2, ZC3H8.
TAF6 acts on [catalysis] TP53.
TAF6 is acted on by [activation] PCF11, SSU72, SUPT4H1, SUPT5H.
TAF6 is acted on by [catalysis, same complex, shared input] CCNH, CDK7, ERCC2, ERCC3, GTF2F1, GTF2F2, GTF2H1, GTF2H2, GTF2H3, GTF2H4, GTF2H5, MNAT1, POLR2A, POLR2B, POLR2C, POLR2D, POLR2E, POLR2F, POLR2G, POLR2H, POLR2I, POLR2J, POLR2K, POLR2L.
TAF6 is acted on by [expression control, same complex] TAF1.
TAF6 is acted on by [expression control] YY1.
TAF6 is functionally linked, without direction, to [same complex, shared input] CCNK, CCNT1, CCNT2, CDK9, GTF2A1, GTF2A2, GTF2B, GTF2E1, GTF2E2, NCBP1, NCBP2, PHAX, POU2F1, POU2F2, RPAP2, RPRD1A, RPRD1B, RPRD2, SNAPC1, SNAPC2, SNAPC3, SNAPC4, SNAPC5, SP1, SRRT, TBP, ZNF143.
TAF6 is functionally linked, without direction, to [same complex] TAF10, TAF11, TAF12, TAF13, TAF15, TAF1L, TAF2, TAF3, TAF4, TAF4B, TAF5, TAF7, TAF8, TAF9, TAF9B.